Pathway figure: Mechanisms by which mediators of inflammation resolution regulate neutrophil apoptosis and survival
Paper: Specialized pro-resolving mediators in neutrophil apoptosis regulation: unlocking novel therapeutic potential in kidney diseases. Yi Kang, et al. Front Immunol. 2025;16(NA). PMC12119277, F3
Text mining of the figure suggests these Homo sapiens genes: ANXA1, FPR2, GPR37, BAX, BAD, MCL1, APAF1, LGR6, MPO

Caption: Mechanisms by which mediators of inflammation resolution regulate neutrophil apoptosis and survival. The image is divided into two regions: the left side (pink area) represents the pathway of inflammation resolution, while the right side (blue area) represents the pathways of cell survival and inflammation prolongation. The blue module depicts pro-survival mechanisms, including BCL-2 family anti-apoptotic proteins, survival signaling pathways (AKT, ERK, NF-κB), and the inflammation-prolonging states they mediate. The red module illustrates pro-apoptotic mechanisms, encompassing caspase cascade activation and mitochondrial apoptosis pathways. The interactions between various receptors and signaling molecules collectively determine the ultimate cell fate and the progression of inflammation. PD1, Protectin D1; GPR37, G Protein-Coupled Receptor 37; ANXA1 - Annexin A1; ROS, Reactive Oxygen Species; ΔΨm, mitochondrial membrane potential: APAF1, Apoptotic Protease Activating Factor 1; MPO, Myeloperoxidase; SAA, Serum Amyloid A; CpG DNA, Cyclodextrin-Glycosylated DNA
